DMO1 (SGD:S000003881)
Organism: Saccharomyces cerevisiae S288C
Type: Gene Ontology causal activity model

Annotated activities:
- DMO1 has no recorded molecular function [no data found: GO_REF:0000015]
- DMO1 acts in cellular respiration [mutant phenotype: PMID 10628851]
- DMO1 acts in mitochondrion organization [mutant phenotype: PMID 10628851]
- DMO1 acts in sterol transport [mutant phenotype: PMID 16251356]
Other statements:
- DMO1 has no recorded location [no data found: GO_REF:0000015]